(15S)-hydroperoxyanandamide (cpd45940) in ModelSEED biochemistry

formula C22H37NO4, charge 0, mass 379.539; SMILES CCCCC[C@@H](/C=C/C=C\C/C=C\C/C=C\CCCC(=O)NCCO)OO; InChIKey FYTZHMGBXWXFFH-BPVVGZHASA-N

MetaCyc CPD-22255

Formed in:
- O2 + Anandamide => (15S)-hydroperoxyanandamide (rxn58768)
Consumed in:
- Donor-H2 + (15S)-hydroperoxyanandamide <=> H2O + Acceptor + (15S)-hydroxyanandamide (rxn59839)